Relations of Homo sapiens agmatinium(2+) in Recon X, through Pathway Commons
Pathway Commons derived these pairs by rule from the database's reactions. Any PMIDs belong to those reactions, and may not test the pair.

agmatinium(2+) is produced from L-argininium(1+) [PMID 14738999, 14752610].
agmatinium(2+) is used to produce 1,4-butanediammonium [PMID 11804860, 11914032, 15028567, 15465778]; urea [PMID 11804860, 11914032, 15028567, 15465778].